Organism: Saccharomyces cerevisiae S288C
Assembly: Heterotrimer

Components:
- SNC2 (Synaptobrevin homolog 2, UniProt P33328), 1 copy
- SSO2 (Protein SSO2, UniProt P39926), 1 copy
- SEC9 (Protein transport protein SEC9, UniProt P40357), 1 copy

Evidence: biological system reconstruction evidence based on paralogy evidence used in manual assertion (ECO:0005546)
References: PMID 24119662, PMID 17090679, PMID 28112172, PMID 20521906, PMID 16912714

Complex: Vesicular SNARE complex SSO2-SEC9-SNC2
Complex Portal accession: CPX-5465
Also called: Soluble N-ethylmaleimide-sensitive factor (NSF) attachment receptor complex

An exocytic SNARE complex required for the fusion of post-Golgi secretory vesicles with the plasma membrane and is active primarily in vegetative cells. Mediates membrane fusion through the spontaneous assembly of four complementary SNARE (soluble N-ethylmaleimide-sensitive factor attachment protein receptors) motifs. SNAREs bind to each other in-trans, that is, with SNAREs anchored in each apposed tethered membrane. The assembly process leads to a tight connection between the linked membranes and initiates membrane fusion.

Properties: When interacting sets of SNAREs are combined, the SNARE motifs spontaneously associate to form elongated coiled coils of four intertwined, parallel alpha-helices (a SNAREpin), with each helix being provided by a different SNARE motif. The centre of the bundle contains 16 stacked layers of interacting side chains. These layers are largely hydrophobic, except for a central 0 layer that contains three highly conserved glutamine (Q) residues and one highly conserved arginine (R) residue. SNARE motifs are classified into Qa-, Qb-, Qc- and R-SNAREs and the hetero-oligomeric SNARE complexes that drive membrane fusion require that each parallel four-helix bundles is invariant and contains one each of the Qa-, Qb-, Qc- and R-SNAREs. SEC9 provides both Qb and Qc SNAREpin from its N- and C-terminal SNARE domain respectively. SSO1 contains an autoinhibitory domain that can prevent premature binary SSO1-SEC9 complex assembly.

Gene Ontology: Golgi membrane (GO:0000139); plasma membrane (GO:0005886); vesicle fusion to plasma membrane (GO:0099500); Golgi vesicle fusion to target membrane (GO:0048210); Golgi to plasma membrane transport (GO:0006893); intracellular protein transport (GO:0006886); vesicle fusion (GO:0006906); SNARE complex (GO:0031201)